# homocysteine S-methyltransferase (Homocysteine S-methyltransferase, mmuM, UniProt Q47690)

Organism: Escherichia coli K-12
EC: 2.1.1.10

## Reactions catalysed
Homocysteine + S-Methylmethionine <=> 2 L-Methionine + Hydrogen Ion

## Function
Involved in homocysteine S-methyltransferase activity. Catalyzes methyl transfer from S-methylmethionine or S- adenosylmethionine (less efficient) to homocysteine, selenohomocysteine and less efficiently selenocysteine.